ITGB1: innate immunity interactions
Curated in InnateDB. Organism: Homo sapiens.

- TNC physically associates with ITGB1 (physical association). affinity chromatography technology, endothelial cell, umbilical vein, PMID 7693733